Organism: Arabidopsis thaliana
EC: 1.5.1.2

## Reactions catalysed
1-Pyrroline-5-carboxylic acid + 2 Hydrogen Ion + NADPH => NADP + L-Proline

Enzyme or complex: Pyrroline-5-carboxylate reductase (PROC1, UniProt P54904)